Left side:
- a uridine in rRNA: GENERIC:13814; reactive part UMP residue (CHEBI:65315)
Right side:
- a pseudouridine in rRNA: GENERIC:13933; reactive part psi-uridine residue (CHEBI:65314)
Reaction SMILES (left to right): *O[C@H]1[C@@H](O)[C@H](N2C=CC(=O)NC2=O)O[C@@H]1COP(*)(=O)[O-]>>*O[C@H]1[C@@H](O)[C@H](C2=CNC(=O)NC2=O)O[C@@H]1COP(*)(=O)[O-]
Status: approved, chemically balanced.

Literature: PMID:16931875, PMID:27974379, PMID:28601221

These participants make up RHEA:54568: a uridine in rRNA = a pseudouridine in rRNA
Gene Ontology function: GO:0120159 rRNA pseudouridine synthase activity
Cross-references: MetaCyc RXN-16477
Specific form of: a uridine in RNA = a pseudouridine in RNA (RHEA:48348)
General form of 7 reaction(s):
- uridine(516) in 16S rRNA = pseudouridine(516) in 16S rRNA (RHEA:38867)
- uridine(2457) in 23S rRNA = pseudouridine(2457) in 23S rRNA (RHEA:38871)
- uridine(2604) in 23S rRNA = pseudouridine(2604) in 23S rRNA (RHEA:38875)
- uridine(2605) in 23S rRNA = pseudouridine(2605) in 23S rRNA (RHEA:42520)
- uridine(746) in 23S rRNA = pseudouridine(746) in 23S rRNA (RHEA:42548)
- uridine(2819) in 21S rRNA = pseudouridine(2819) in 21S rRNA (RHEA:42556)
- uridine in 5S rRNA = pseudouridine in 5S rRNA (RHEA:47036)
